Reaction: 3 Sulfinylpyruvate (MNXM1094132) + L-glutamate (MNXM741173) = 3-sulfino-L-alanine (MNXM1364516) + 2-oxoglutarate (MNXM1368744)
Not balanced or not checked.
Compounds:
- 3 Sulfinylpyruvate (MNXM1094132; biggM:spyr)
- L-glutamate (MNXM741173; chebi:29985), C5H8NO4, charge -1, SMILES [NH3+][C@@H](CCC(=O)[O-])C(=O)[O-]
- 3-sulfino-L-alanine (MNXM1364516; chebi:61085), C3H6NO4S, charge -1, SMILES [NH3+][C@@H](CS(=O)[O-])C(=O)[O-]
- 2-oxoglutarate (MNXM1368744; chebi:16810), C5H4O5, charge -2, SMILES O=C([O-])CCC(=O)C(=O)[O-]

The same reaction in each source database:
- BiGG: L-Glutamate + 3 Sulfinylpyruvate C3H3O5S = 3-Sulfino-L-alanine + 2-Oxoglutarate

Names: Aspartate transaminase

Source identifiers: BiGG ASPTA3
MetaNetX MNXR154811
